Betaine biosynthesis via choline pathway in Staphylococcus xylosus

Class: Amine and polyamine biosynthesis

Sub-pathway: betaine aldehyde from choline (cytochrome c reductase route)
Step 1 of 1: Oxygen-dependent choline dehydrogenase, gene betA, UniProt Q9X2M2, EC 1.1.99.1, 1.2.1.8
  choline + A = betaine aldehyde + AH2 [RHEA:17433]
  betaine aldehyde + NAD(+) + H2O = glycine betaine + NADH + 2 H(+) [RHEA:15305]
  Cofactors: FAD
  Evidence for the pathway: by sequence model
